# YczG regulon

Organism: Bacillus cereus ATCC 14579
Source: RegPrecise 3
Regulator type: Transcription factor
Regulation mode: repressor
Size: 2 genes in 2 operons
Method: comparative genomics reconstruction; positions are relative to the first gene's start codon

Regulated operons:
- BC1999. Site: GTTCGAATATATTCGAAC at -42 (score 6.6). Genes: BC1999: Uncharacterized oxidoreductase.
- yczG. Site: GTTCGAATATATTCGAAC at -82 (score 6.6). Genes: yczG (BC1998): Transcriptional regulator, ArsR family.

Biological process: Utilization of aromatic compounds
Regulator family: ArsR
Regulator locus tag: BC1998
Regulog: YczG - Bacillales
